Enzyme: Deleted entry
EC 1.6.99.10
Class: Oxidoreductases > Acting on NADH or NADPH > With unknown physiological acceptors

## Comment
* Deleted entry: dihydropteridine reductase (NADH). Now included with EC 1.5.1.34, 6,7-dihydropteridine reductase

## History
* EC 1.6.99.10 created 1978, deleted 1981
